PaaR regulon
Silicibacter TM1040, RegPrecise 3

Biological process: Phenylacetic acid degradation
Effector: Phenylacetyl-CoA
Regulator family: TetR
Regulator locus tag: TM1040_0441
Regulog: PaaR - Rhodobacterales
Regulator type: Transcription factor
Regulation mode: repressor
Size: 6 genes in 2 operons
Method: comparative genomics reconstruction; positions are relative to the first gene's start codon

Regulated operons:
Operon paaZ-paaX
  Site: ATAAACCGACCGGACGGTCAAT at -104 (score 6.7)
  paaZ (TM1040_0437): Aldehyde dehydrogenase (EC 1.2.1.3), PaaZ
  paaX (TM1040_0436): Phenylacetic acid degradation operon negative regulatory protein paaX
Operon paaF-paaY-paaK-paaR
  Site: ATTGACCGTCCGGTCGGTTTAT at -78 (score 6.7)
  paaF (TM1040_0438): Enoyl-CoA hydratase (EC 4.2.1.17)
  paaY (TM1040_0439): thioesterase superfamily protein
  paaK (TM1040_0440): Phenylacetate-coenzyme A ligase (EC 6.2.1.30)
  paaR (TM1040_0441): Transcriptional regulator of phenylacetic acid degradation, TetR family
